Activation of calpain signalling
Key event 2038, AOP-Wiki

Level of organisation: Cellular
Upstream events: Increased, Intracellular Calcium overload
Downstream events: Increase, Cell death

Part of:
- Calcium overload in dopaminergic neurons of the substantia nigra leading to parkinsonian motor deficits (AOP 464, as key event)